EC 4.2.99.18: DNA-(apurinic or apyrimidinic site) lyase (BRENDA) (part 20 of 21)
Reaction: the C-O-P bond 3' to the apurinic or apyrimidinic site in DNA is broken by a beta-elimination reaction, leaving a 3'-terminal unsaturated sugar and a product with a terminal 5'-phosphate

Application:
- enzyme APE1 is a promising target for the development of small-molecule inhibitors to be used in combination with anticancer agents; Homo sapiens [Guerreiro 2016]
- opposite-base specificity of Nei is primarily governed by residues in the Q69-Y71 loop, both Q69-Y71 loop and the zinc finger contribute significantly to the substrate specificity of Nei; Escherichia coli [Kropachev 2006]
- analysis (chemical footprinting-mass spectrometric assay using N-ethylmaleimide, an irreversible Cys modifier, to characterize the interaction of the redox inhibitor, E3330, with APE1. When APE1 is incubated with E3330, two N-ethylmaleimide-modified products are observed, one with two and a second with seven added N-ethylmaleimide molecules); Homo sapiens [Su 2011]
- analysis (development an effective in vitro system for monitoring G quadruplex structure formation in damage-containing DNA, a tool to investigate the mechanistic details of repair occurring at this noncanonical DNA structure); Homo sapiens [Broxson 2014]
- analysis (development of assay method using a methylation-sensitive restriction endonuclease); Homo sapiens [Mueller 2017]
- biotechnology (is frequently used in gene technology due to its strong exonucleolytic activity); Archaeoglobus fulgidus [Schmiedel 2009]
- diagnostics (APE1/Ref-1 expression levels together with subcellular dysregulation may be predictive markers to indicate the tumor sensitivity toward radiotherapy or chemotherapy); Homo sapiens [Laev 2017]
- drug development (APE1 is an attractive therapeutic target in anticancer drug development, there is a link of APE1 overexpression in many cancers to resistance of tumor cells to radio- and chemotherapy. APE1 shows a protective effect in several cancer cell models to a variety of DNA damaging agents.); Homo sapiens [Zawahir 2009]
- drug development (cancer therapy); Rattus norvegicus [Jiang 2008]
- drug development (cancer therapy, human endonuclease III enzyme is a relevant target to potentiate cisplatin cytotoxicity in Y-box binding protein-1 overexpressing tumor cells); Homo sapiens [Guay 2008]
- drug development (inhibition of AP endonuclease may be effective in decreasing the dose requirements of chemotherapeutics used in the treatment of cancer as well as other diseases.); Homo sapiens [Mundle 2009]
- drug development (strategies to modulate the proteolytic removal of the APE1 n-terminus will constitute a possible good candidate target for future drug development); Homo sapiens [Tell 2008]
- medicine (APE-1 exonuclease activity plays an important role in the removal of L-configuration nucleoside analogs from DNA inside the cell and can be a determining factor in the drug resistance of the analogs); Homo sapiens [Lam 2006]
- medicine (APE-1/Ref-1 is an important regulator of gastric epithelial responses to Helicobacter pylori infections); Homo sapiens [OHara 2006]
- medicine (APE1 is a prognostic factor in ovarian, gastro-oesophageal and pancreatico-biliary cancers); Homo sapiens [Al-Attar 2010]
- medicine (Apn1 could be used as a possible treatment strategy for attenuating or slowing down the pathogenesis of neurodegenerative diseases); Saccharomyces cerevisiae [Ho 2007]
- medicine (a decrease in APE1 levels in silencing RNA-treated osteogenic sarcoma cells leads to enhanced cell sensitization to the DNA damaging agents: methyl methanesulfonate, H2O2, ionizing radiation and chemotherapeutic agents); Homo sapiens [Wang 2004]
- medicine (after catalytically enzymatic activity or expression of APE is decreased, antiviral activity of APOBEC3G is partially inhibited in virus-producing cells); Homo sapiens [Yang 2007]
- medicine (cancer therapy, inflammatory diseases); Homo sapiens [Yuk 2008]
- medicine (comparison of mouse and human enzyme. Overall results suggest that human and mouse APE1s have mostly similar biochemical and biophysical properties. The conclusions of mouse studies to elucidate APE1 biology and its role in carcinogenesis may be extrapolated to apply to human biology); Homo sapiens, Mus musculus [Adhikari 2012]
- medicine (downregulation of APE1 is found to sensitize tumor cells to chemotherapy with induction of apoptosis); Homo sapiens [Zaky 2008]
- medicine (leading therapeutic target molecule for the oxidative stress condition or pathologic conditions such as cancer. Increased levels of APE1/Ref-1 in tumors have been associated greater resistance to chemotherapy and carry a poorer prognosis); Homo sapiens [Jeon 2008]
- medicine (levels of APE-1 expression in gastric and other cancer tissues may be used to determine chemosensitivity); Homo sapiens [Futagami 2008]
- medicine (patients with tumors containing elevated cytoplasmic Ape1 have a poor prognosis and a 3.722fold risk of tumor recurrence and/or metastasis); Homo sapiens [Wu 2010]
- medicine (pharmacological inhibition of APE1 by E3330 suppresses inflammatory response in activated macrophages); Mus musculus [Jedinak 2011]
- medicine (selective targeting of APE1/Ref-1 could enhance conventional cancer treatment such as radiotherapy); Mus musculus, Homo sapiens [Raffoul 2007]
- medicine (strong candidate as a potential drug-treatable target for the prevention and treatment of human melanoma); Homo sapiens [Yang 2008]
- medicine (the APE-mediated decrease in expression of MSH6 protein results in a reduced cellular mismatch repair capacity as well as the increased generation of microsatellite instability. The potential role of APE to generate microsatellite instability may have clinically important implications for cancer susceptibility and carcinogenesis); Homo sapiens [Chang 2005]
- pharmacology (the enzyme is a potential target in cancer treatment); Homo sapiens [Laev 2017]

Names used:
- Ku is a NHEJ factors with effective 5'-deoxyribose-5-phosphate lyase/apurinic/apyrimidinic site lyase activities; Homo sapiens [Roberts 2010]
- cf. EC 3.1.11.2, 3'-5' exonuclease III; Mycobacterium tuberculosis [Khanam 2015]
- nomenclature of AP endonucleases and AP lyases; Escherichia coli [Bailly 1989b]
- 8-oxoG DNA glycosylase; Archaeoglobus fulgidus [Chung 2001]
- abasic (AP)-endonuclease; Homo sapiens, Bos taurus [Chattopadhyay 2006]
- abasic endonuclease; Mus musculus [Izumi 2005]
- AdAPE1/Ref-1; Homo sapiens [Park 2008]
- Af0371; Archaeoglobus fulgidus [Chung 2001]
- Afogg enzyme (bifunctional enzyme with both DNA glycosylase and apurinic/apyrimidinic lyase activities); Archaeoglobus fulgidus [Chung 2001]
- ALKBH1; Homo sapiens [Mueller 2017]
- AP DNA endonuclease 1; Homo sapiens, Rattus norvegicus [Barnes 2009]
- AP endo; Homo sapiens [Mundle 2009]
- AP endonuclease; Homo sapiens, Leishmania major, Lactiplantibacillus plantarum, Escherichia coli, Thermoplasma volcanium, Neisseria meningitidis, Bacillus subtilis, Pyrococcus furiosus, African swine fever virus, Sulfolobus islandicus [Marenstein 2004, Gallego 2005, Chang 2005, Kaneda 2006, Sidorenko 2007, Carpenter 2007, Kanno 2007, Adhikari 2008, Vidal 2007, Wong 2007, Tell 2008, Ibarra 2008, Al-Attar 2010, Barraza-Salas 2010, Kiyonari 2009, Redrejo-Rodriguez 2009, Yan 2017, Kladova 2018]
- AP endonuclease (exonuclease III (ExoIII)); Archaeoglobus fulgidus [Schmiedel 2009]
- AP endonuclease 1; Homo sapiens, Mus musculus, Danio rerio, Trypanosoma brucei [Maher 2007, Dyrkheeva 2008, Fortier 2009, Baldwin 2009, Bapat 2010, Kanazhevskaya 2010, Charret 2012, Dyrkheeva 2016, Kotera 2015, Beaver 2015]
- AP endonuclease Ape1; Homo sapiens [Gros 2004]
- AP endonuclease I; Homo sapiens [Mundle 2004]
- AP endonuclease VI (UniProt); Mycobacterium tuberculosis [Khanam 2015]
- AP lyase; Bos taurus, Homo sapiens [Khurshid 2005, Roberts 2010]
- AP site-DNA 5'-phosphomonoester-lyase; Escherichia coli [Bailly 1989b]
- AP-endonuclease; Pyrococcus abyssi, Homo sapiens, Mycobacterium tuberculosis [Hecker 2007, Zaky 2008, Kuznetsova 2018a, Batebi 2018, Khanam 2015]
- AP-endonuclease 1; Mus musculus, Homo sapiens, Trypanosoma cruzi [Mitra 2007, Mantha 2008, Sepulveda 2014]
- AP-endonuclease 2; Trypanosoma cruzi [Sepulveda 2014]
- AP-endonuclease/3'-5'exodeoxyribonuclease; Mycobacterium tuberculosis [Khanam 2015]
- AP-lyase; Pyrococcus abyssi [Hecker 2007]
- Ap1; Trypanosoma cruzi [Sepulveda 2014]
- Ap2; Trypanosoma cruzi [Sepulveda 2014]
- Ape; Homo sapiens, Bos taurus, Danio rerio, Rattus norvegicus, Pyrococcus furiosus [Chang 2005, Yang 2007, Liu 2007, Adhikari 2008, Chattopadhyay 2006, Georgiadis 2008, Dagci 2008, Kiyonari 2009]
- APE-1; Homo sapiens [OHara 2006, Lam 2006, Futagami 2008, Chattopadhyay 2010, Srinivasan 2012]
- APE/Ref-1; Homo sapiens, Rattus norvegicus, Mus musculus [Yang 2008, Jiang 2008, Guay 2008, Merluzzi 2008, Dagci 2008]
- APE1; Homo sapiens, Mus musculus, Bos taurus, Rattus norvegicus, Escherichia coli [Izumi 2004, Marenstein 2004, Ali 2005, Xia 2005, Wang 2004, Beloglazova 2004, Sukhanova 2005, Raffoul 2007, Sidorenko 2007, Mitra 2007, Maher 2007, Chattopadhyay 2006, Wong 2007, Zaky 2008, Peddi 2006, Yuk 2008, Tell 2008, Dyrkheeva 2008, Jiang 2008, Lipton 2008, Zhao 2008, Zawahir 2009, Berquist 2008, Mantha 2008, Garcin 2008]
- APE1; further papers [Castillo-Acosta 2009, Kim 2010, Bhakat 2009, Baldwin 2009, Al-Attar 2010, Li 2010, Timofeyeva 2009, Lee 2009, Bapat 2010, Curtis 2009, Barnes 2009, Wu 2010, Simeonov 2009, Stetler 2010, Su 2011, Adhikari 2012, Dyrkheeva 2016, Ilina 2018, Laev 2017, Jiang 2015, Guerreiro 2016, Kotera 2015, Kladova 2018, Miroshnikova 2016, Kuznetsov 2016]
- APE1; further papers [Roychoudhury 2017, Kuznetsova 2018a, Beaver 2015, Kuznetsova 2018b, Batebi 2018]
- APE1 (APE1 belongs to the class II apurinic/apyrimidinic endonucleases); Homo sapiens [Dyrkheeva 2006]
- APE1 (also known as APEX, HAP1 and Ref1); Homo sapiens [Harris 2009]
- APE1/Ref-1; Homo sapiens, Mus musculus [Zaky 2008, Jeon 2008, Tell 2008, Park 2008, Mantha 2008, Kim 2009, Jedinak 2011, Madlener 2013]
- Ape1L; Triticum aestivum [Joldybayeva 2014]
- Ape2; Mus musculus, Homo sapiens [Guikema 2011, Laev 2017]
- APEX1; Mus musculus, Homo sapiens [Tomasi 2009, Kladova 2018]
- APLM; Leishmania major [Gallego 2005]

References:
[Bailly 1989b] Bailly, V.; Verly, W.G. AP endonuleases an AP lyases (1989), Nucleic Acids Res., 17, 3617-3618.
[Khurshid 2005] Khurshid, R.; Salim, A.; Abbasi, A. Three-dimensional structure prediction of bovine AP lyase, BAP1: prediction of interaction with DNA and alterations as a result of Arg176-->Ala, Asp282-->Ala, and His308-->Asn mutations (2005), Biochem. Biophys. Res. Commun., 326, 711-717.
[Izumi 2004] Izumi, T.; Schein, C.H.; Oezguen, N.; Feng, Y.; Braun, W. Effects of backbone contacts 3' to the abasic site on the cleavage and the product binding by human apurinic/apyrimidinic endonuclease (APE1) (2004), Biochemistry, 43, 684-689.
[Mundle 2004] Mundle, S.T.; Fattal, M.H.; Melo, L.F.; Coriolan, J.D.; O'Regan, N.E.; Strauss, P.R. Novel role of tyrosine in catalysis by human AP endonuclease 1 (2004), DNA Repair, 3, 1447-1455.
[Marenstein 2004] Marenstein, D.R.; Wilson, D.M., 3rd; Teebor, G.W. Human AP endonuclease (APE1) demonstrates endonucleolytic activity against AP sites in single-stranded DNA (2004), DNA Repair, 3, 527-533.
[Ali 2005] Ali, M.M.; Hazra, T.K.; Hong, D.; Kow, Y.W. Action of human endonucleases III and VIII upon DNA-containing tandem dihydrouracil (2005), DNA Repair, 4, 679-686.
[Xia 2005] Xia, L.; Zheng, L.; Lee, H.W.; Bates, S.E.; Federico, L.; Shen, B.; O'Connor, T.R. Human 3-methyladenine-DNA glycosylase: effect of sequence context on excision, association with PCNA, and stimulation by AP endonuclease (2005), J. Mol. Biol., 346, 1259-1274.
[Gallego 2005] Gallego, C.; Estevez, A.M.; Farez, E.; Ruiz-Perez, L.M.; Gonzalez-Pacanowska, D. Overexpression of AP endonuclease protects Leishmania major cells against methotrexate induced DNA fragmentation and hydrogen peroxide (2005), Mol. Biochem. Parasitol., 141, 191-197.
[Wang 2004] Wang, D.; Luo, M.; Kelley, M.R. Human apurinic endonuclease 1 (APE1) expression and prognostic significance in osteosarcoma: enhanced sensitivity of osteosarcoma to DNA damaging agents using silencing RNA APE1 expression inhibition (2004), Mol. Cancer Ther., 3, 679-686.
[Beloglazova 2004] Beloglazova, N.G.; Kirpota, O.O.; Starostin, K.V.; Ishchenko, A.A.; Yamkovoy, V.I.; Zharkov, D.O.; Douglas, K.T.; Nevinsky, G.A. Thermodynamic, kinetic and structural basis for recognition and repair of abasic sites in DNA by apurinic/apyrimidinic endonuclease from human placenta (2004), Nucleic Acids Res., 32, 5134-5146.
[Gros 2004] Gros, L.; Ishchenko, A.A.; Ide, H.; Elder, R.H.; Saparbaev, M.K. The major human AP endonuclease (Ape1) is involved in the nucleotide incision repair pathway (2004), Nucleic Acids Res., 32, 73-81.
[Sukhanova 2005] Sukhanova, M.V.; Khodyreva, S.N.; Lebedeva, N.A.; Prasad, R.; Wilson, S.H.; Lavrik, O.I. Human base excision repair enzymes apurinic/apyrimidinic endonuclease 1 (APE1), DNA polymerase b and poly(ADP-ribose) polymerase 1: interplay between strand-displacement DNA synthesis and proofreading exonuclease activity (2005), Nucleic Acids Res., 33, 1222-1229.
[Chang 2005] Chang, I.Y.; Kim, S.H.; Cho, H.J.; Lee do, Y.; Kim, M.H.; Chung, M.H.; You, H.J. Human AP endonuclease suppresses DNA mismatch repair activity leading to microsatellite instability (2005), Nucleic Acids Res., 33, 5073-5081.
[Izumi 2005] Izumi, T.; Brown, D.B.; Naidu, C.V.; Bhakat, K.K.; Macinnes, M.A.; Saito, H.; Chen, D.J.; Mitra, S. Two essential but distinct functions of the mammalian abasic endonuclease (2005), Proc. Natl. Acad. Sci. USA, 102, 5739-5743.
[Kropachev 2006] Kropachev, K.Y.; Zharkov, D.O.; Grollman, A.P. Catalytic mechanism of Escherichia coli endonuclease VIII: roles of the intercalation loop and the zinc finger (2006), Biochemistry, 45, 12039-12049.
[Dyrkheeva 2006] Dyrkheeva, N.S.; Lomzov, A.A.; Pyshnyi, D.V.; Khodyreva, S.N.; Lavrik, O.I. Efficiency of exonucleolytic action of apurinic/apyrimidinic endonuclease 1 towards matched and mismatched dNMP at the 3 terminus of different oligomeric DNA structures correlates with thermal stability of DNA duplexes (2006), Biochim. Biophys. Acta, 1764, 699-706.
[Kaneda 2006] Kaneda, K.; Ohishi, K.; Sekiguchi, J.; Shida, T. Characterization of the AP endonucleases from Thermoplasma volcanium and Lactobacillus plantarum: Contributions of two important tryptophan residues to AP site recognition (2006), Biosci. Biotechnol. Biochem., 70, 2213-2221.
[Raffoul 2007] Raffoul, J.J.; Banerjee, S.; Singh-Gupta, V.; Knoll, Z.E.; Fite, A.; Zhang, H.; Abrams, J.; Sarkar, F.H.; Hillman, G.G. Down-regulation of apurinic/apyrimidinic endonuclease 1/redox factor-1 expression by soy isoflavones enhances prostate cancer radiotherapy in vitro and in vivo (2007), Cancer Res., 67, 2141-2149.
[Sidorenko 2007] Sidorenko, V.S.; Nevinsky, G.A.; Zharkov, D.O. Mechanism of interaction between human 8-oxoguanine-DNA glycosylase and AP endonuclease (2007), DNA Repair, 6, 317-328.
[Mitra 2007] Mitra, S.; Izumi, T.; Boldogh, I.; Bhakat, K.K.; Chattopadhyay, R.; Szczesny, B. Intracellular trafficking and regulation of mammalian AP-endonuclease 1 (APE1), an essential DNA repair protein (2007), DNA Repair, 6, 461-469.
[Carpenter 2007] Carpenter, E.P.; Corbett, A.; Thomson, H.; Adacha, J.; Jensen, K.; Bergeron, J.; Kasampalidis, I.; Exley, R.; Winterbotham, M.; Tang, C.; Baldwin, G.S.; Freemont, P. AP endonuclease paralogues with distinct activities in DNA repair and bacterial pathogenesis (2007), EMBO J., 26, 1363-1372.
[Kanno 2007] Kanno, S.; Kuzuoka, H.; Sasao, S.; Hong, Z.; Lan, L.; Nakajima, S.; Yasui, A. A novel human AP endonuclease with conserved zinc-finger-like motifs involved in DNA strand break responses (2007), EMBO J., 26, 2094-2103.
[Yang 2007] Yang, B.; Chen, K.; Zhang, C.; Huang, S.; Zhang, H. Virion-associated uracil DNA glycosylase-2 and apurinic/apyrimidinic endonuclease are involved in the degradation of APOBEC3G-edited nascent HIV-1 DNA (2007), J. Biol. Chem., 282, 11667-11675.
[Liu 2007] Liu, Y.; Prasad, R.; Beard, W.A.; Kedar, P.S.; Hou, E.W.; Shock, D.D.; Wilson, S.H. Coordination of steps in single-nucleotide base excision repair mediated by apurinic/apyrimidinic endonuclease 1 and DNA polymerase beta (2007), J. Biol. Chem., 282, 13532-13541.
[Maher 2007] Maher, R.L.; Bloom, L.B. Pre-steady-state kinetic characterization of the AP endonuclease activity of human AP endonuclease 1 (2007), J. Biol. Chem., 282, 30577-30585.
[Adhikari 2008] Adhikari, S.; Uren, A.; Roy, R. Dipole-dipole interaction stabilizes the transition state of apurinic/apyrimidinic endonuclease-abasic site interaction (2008), J. Biol. Chem., 283, 1334-1339.
[OHara 2006] OHara, A.M.; Bhattacharyya, A.; Mifflin, R.C.; Smith, M.F.; Ryan, K.A.; Scott, K.G.; Naganuma, M.; Casola, A.; Izumi, T.; Mitra, S.; Ernst, P.B.; Crowe, S.E. Interleukin-8 induction by Helicobacter pylori in gastric epithelial cells is dependent on apurinic/apyrimidinic endonuclease-1/redox factor-1 (2006), J. Immunol., 177, 7990-7999.
[Vidal 2007] Vidal, A.E.; Harkiolaki, M.; Gallego, C.; Castillo-Acosta, V.M.; Ruiz-Perez, L.M.; Wilson, K.; Gonzalez-Pacanowska, D. Crystal structure and DNA repair activities of the AP endonuclease from Leishmania major (2007), J. Mol. Biol., 373, 827-838.
[Ho 2007] Ho, R.; Rachek, L.I.; Xu, Y.; Kelley, M.R.; LeDoux, S.P.; Wilson, G.L. Yeast apurinic/apyrimidinic endonuclease Apn1 protects mammalian neuronal cell line from oxidative stress (2007), J. Neurochem., 102, 13-24.
[Lam 2006] Lam, W.; Park, S.Y.; Leung, C.H.; Cheng, Y.C. Apurinic/apyrimidinic endonuclease-1 protein level is associated with the cytotoxicity of L-configuration deoxycytidine analogs (troxacitabine and beta-L-2,3-dideoxy-2,3-didehydro-5-fluorocytidine) but not D-configuration deoxycytidine analogs (2006), Mol. Pharmacol., 69, 1607-1614.
[Chattopadhyay 2006] Chattopadhyay, R.; Wiederhold, L.; Szczesny, B.; Boldogh, I.; Hazra, T.K.; Izumi, T.; Mitra, S. Identification and characterization of mitochondrial abasic (AP)-endonuclease in mammalian cells (2006), Nucleic Acids Res., 34, 2067-2076.
[Wong 2007] Wong, H.K.; Muftuoglu, M.; Beck, G.; Imam, S.Z.; Bohr, V.A.; Wilson, D.M. Cockayne syndrome B protein stimulates apurinic endonuclease 1 activity and protects against agents that introduce base excision repair intermediates (2007), Nucleic Acids Res., 35, 4103-4113.
[Hecker 2007] Hecker, A.; Leulliot, N.; Gadelle, D.; Graille, M.; Justome, A.; Dorlet, P.; Brochier, C.; Quevillon-Cheruel, S.; Le Cam, E.; van Tilbeurgh, H.; Forterre, P. An archaeal orthologue of the universal protein Kae1 is an iron metalloprotein which exhibits atypical DNA-binding properties and apurinic-endonuclease activity in vitro (2007), Nucleic Acids Res., 35, 6042-6051.
[Zaky 2008] Zaky, A.; Busso, C.; Izumi, T.; Chattopadhyay, R.; Bassiouny, A.; Mitra, S.; Bhakat, K.K. Regulation of the human AP-endonuclease (APE1/Ref-1) expression by the tumor suppressor p53 in response to DNA damage (2008), Nucleic Acids Res., 36, 1555-1566.
[Peddi 2006] Peddi, S.R.; Chattopadhyay, R.; Naidu, C.V.; Izumi, T. The human apurinic/apyrimidinic endonuclease-1 suppresses activation of poly(adp-ribose) polymerase-1 induced by DNA single strand breaks (2006), Toxicology, 224, 44-55.
[Jeon 2008] Jeon, B.H.; Irani, K. APE1/Ref-1: Versatility in Progress (2008), Antioxid. Redox Signal., 11, 571-573.
[Yuk 2008] Yuk, J.M.; Yang, C.S.; Shin, D.M.; Kim, K.K.; Lee, S.K.; Song, Y.J.; Lee, H.M.; Cho, C.H.; Jeon, B.H.; Jo, E.K. A Dual Regulatory Role of Apurinic/apyrimidinic Endonuclease 1/Redox Factor-1 in HMGB1-induced Inflammatory Responses (2008), Antioxid. Redox Signal., 11, 575-587.
[Tell 2008] Tell, G.; Quadrifoglio, F.; Tiribelli, C.; Kelley, M.R. The Many Functions of APE1/Ref-1: Not Only a DNA Repair Enzyme (2008), Antioxid. Redox Signal., 11, 601-619.
[Yang 2008] Yang, S.; Meyskens, F.L. Apurinic/apyrimidinic endonuclease /redox effector factor-1 (APE/Ref-1) a unique target for the prevention and treatment of human melanoma (2008), Antioxid. Redox Signal., 11, 639-650.
[Park 2008] Park, W.S.; Ko, E.A.; Jung, I.D.; Son, Y.K.; Kim, H.K.; Kim, N.; Park, S.Y.; Hong, K.W.; Park, Y.M.; Choi, T.H.; Han, J. APE1/Ref-1 promotes the effect of angiotensin II on Ca2+-activated K+ channel in human endothelial cells via suppression of NADPH oxidase (2008), Arch. Pharm. Res., 31, 1291-1301.
[Mundle 2009] Mundle, S.T.; Delaney, J.C.; Essigmann, J.M.; Strauss, P.R. Enzymatic mechanism of human apurinic/apyrimidinic endonuclease against a THF AP site model substrate (2009), Biochemistry, 48, 19-26.
[Dyrkheeva 2008] Dyrkheeva, N.S.; Khodyreva, S.N.; Lavrik, O.I. Interaction of APE1 and other repair proteins with DNA duplexes imitating intermediates of DNA repair and replication (2008), Biochemistry (Moscow), 73, 261-272.
[Jiang 2008] Jiang, Y.; Guo, C.; Vasko, M.R.; Kelley, M.R. Implications of apurinic/apyrimidinic endonuclease in reactive oxygen signaling response after cisplatin treatment of dorsal root ganglion neurons (2008), Cancer Res., 68, 6425-6434.
[Guay 2008] Guay, D.; Garand, C.; Reddy, S.; Schmutte, C.; Lebel, M. The human endonuclease III enzyme is a relevant target to potentiate cisplatin cytotoxicity in Y-box-binding protein-1 overexpressing tumor cells (2008), Cancer Sci., 99, 762-769.
[Schmiedel 2009] Schmiedel, R.; Kuettner, E.B.; Keim, A.; Straeter, N.; Greiner-Stoeffele, T. Structure and function of the abasic site specificity pocket of an AP endonuclease from Archaeoglobus fulgidus (2009), DNA Repair, 8, 219-231.
[Tomasi 2009] Tomasi, M.L.; Iglesias-Ara, A.; Yang, H.; Ramani, K.; Feo, F.; Pascale, M.R.; Luz Martinez-Chantar, M.; Mato, J.M.; Lu, S.C. S-adenosylmethionine regulates apurinic/apyrimidinic endonuclease 1 stability: implication in hepatocarcinogenesis (2009), Gastroenterology, 136, 1025-1036.
[Futagami 2008] Futagami, S.; Hiratsuka, T.; Shindo, T.; Horie, A.; Hamamoto, T.; Suzuki, K.; Kusunoki, M.; Miyake, K.; Gudis, K.; Crowe, S.E.; Tsukui, T.; Sakamoto, C. Expression of apurinic/apyrimidinic endonuclease-1 (APE-1) in H. pylori-associated gastritis, gastric adenoma, and gastric cancer (2008), Helicobacter, 13, 209-218.
[Lipton 2008] Lipton, A.S.; Heck, R.W.; Primak, S.; McNeill, D.R.; Wilson, D.M.; Ellis, P.D. Characterization of Mg2+ binding to the DNA repair protein apurinic/apyrimidic endonuclease 1 via solid-state 25Mg NMR spectroscopy (2008), J. Am. Chem. Soc., 130, 9332-9341.
[Ibarra 2008] Ibarra, J.R.; Orozco, A.D.; Rojas, J.A.; Lopez, K.; Setlow, P.; Yasbin, R.E.; Pedraza-Reyes, M. Role of the Nfo and ExoA apurinic/apyrimidinic endonucleases in repair of DNA damage during outgrowth of Bacillus subtilis spores (2008), J. Bacteriol., 190, 2031-2038.
[Zhao 2008] Zhao, J.; Gao, F.; Zhang, Y.; Wei, K.; Liu, Y.; Deng, X. Bcl2 inhibits abasic site repair by down-regulating APE1 endonuclease activity (2008), J. Biol. Chem., 283, 9925-9932.
[Zawahir 2009] Zawahir, Z.; Dayam, R.; Deng, J.; Pereira, C.; Neamati, N. Pharmacophore guided discovery of small-molecule human apurinic/apyrimidinic endonuclease 1 inhibitors (2009), J. Med. Chem., 52, 20-32.
[Berquist 2008] Berquist, B.R.; McNeill, D.R.; Wilson, D.M. Characterization of abasic endonuclease activity of human Ape1 on alternative substrates, as well as effects of ATP and sequence context on AP site incision (2008), J. Mol. Biol., 379, 17-27.
[Mantha 2008] Mantha, A.K.; Oezguen, N.; Bhakat, K.K.; Izumi, T.; Braun, W.; Mitra, S. Unusual role of a cysteine residue in substrate binding and activity of human AP-endonuclease 1 (2008), J. Mol. Biol., 379, 28-37.
[Kim 2009] Kim, M.H.; Kim, H.B.; Acharya, S.; Sohn, H.M.; Jun, J.Y.; Chang, I.Y.; You, H.J. Ape1/Ref-1 induces GDNF responsiveness by upregulating GFRalpha1 expression (2009), Mol. Cell. Biol., 29, 2264-2277.
[Merluzzi 2008] Merluzzi, S.; Gri, G.; Gattei, V.; Pagano, M.; Pucillo, C. APE/Ref-1 makes fine-tuning of CD40-induced B cell proliferation (2008), Mol. Immunol., 45, 3731-3739.
[Georgiadis 2008] Georgiadis, M.M.; Luo, M.; Gaur, R.K.; Delaplane, S.; Li, X.; Kelley, M.R. Evolution of the redox function in mammalian apurinic/apyrimidinic endonuclease (2008), Mutat. Res., 643, 54-63.
[Garcin 2008] Garcin, E.D.; Hosfield, D.J.; Desai, S.A.; Haas, B.J.; Bjoeras, M.; Cunningham, R.P.; Tainer, J.A. DNA apurinic-apyrimidinic site binding and excision by endonuclease IV (2008), Nat. Struct. Mol. Biol., 15, 515-522.
[Castillo-Acosta 2009] Castillo-Acosta, V.M.; Ruiz-Perez, L.M.; Yang, W.; Gonzalez-Pacanowska, D.; Vidal, A.E. Identification of a residue critical for the excision of 3-blocking ends in apurinic/apyrimidinic endonucleases of the Xth family (2009), Nucleic Acids Res., 37, 1829-1842.
[Dagci 2008] Dagci, T.; Armagan, G.; Konyalioglu, S.; Yalcin, A. Alterations in the expression of the apurinic/apyrimidinic endonuclease-1/redox factor-1 (APE/Ref-1) and DNA damage in the caudal region of acute and chronic spinal cord injured rats treated by embryonic neural stem cells (2008), Physiol. Res., 58, 427-434.
[Kim 2010] Kim, S.E.; Gorrell, A.; Rader, S.D.; Lee, C.H. Endoribonuclease activity of human apurinic/apyrimidinic endonuclease 1 revealed by a real-time fluorometric assay (2010), Anal. Biochem., 398, 69-75.
[Bhakat 2009] Bhakat, K.; Mantha, A.; Mitra, S. Transcriptional regulatory functions of mammalian AP-endonuclease (APE1/Ref-1), an essential multifunctional protein (2009), Antioxid. Redox Signal., 11, 621-637.
[Fortier 2009] Fortier, S.; Yang, X.; Wang, Y.; Bennett, R.A.; Strauss, P.R. Base excision repair in early zebrafish development: evidence for DNA polymerase switching and standby AP endonuclease activity (2009), Biochemistry, 48, 5396-5404.
[Baldwin 2009] Baldwin, M.R.; OBrien, P.J. Human AP endonuclease 1 stimulates multiple-turnover base excision by alkyladenine DNA glycosylase (2009), Biochemistry, 48, 6022-6033.
[Al-Attar 2010] Al-Attar, A.; Gossage, L.; Fareed, K.R.; Shehata, M.; Mohammed, M.; Zaitoun, A.M.; Soomro, I.; Lobo, D.N.; Abbotts, R.; Chan, S.; Madhusudan, S. Human apurinic/apyrimidinic endonuclease (APE1) is a prognostic factor in ovarian, gastro-oesophageal and pancreatico-biliary cancers (2010), Br. J. Cancer, 102, 704-709.
[Chattopadhyay 2010] Chattopadhyay, R.; Bhattacharyya, A.; Crowe, S.E. Dual regulation by apurinic/apyrimidinic endonuclease-1 inhibits gastric epithelial cell apoptosis during Helicobacter pylori infection (2010), Cancer Res., 70, 2799-2808.
[Barraza-Salas 2010] Barraza-Salas, M.; Ibarra-Rodriguez, J.R.; Mellado, S.J.; Salas-Pacheco, J.M.; Setlow, P.; Pedraza-Reyes, M. Effects of forespore-specific overexpression of apurinic/apyrimidinic endonuclease Nfo on the DNA-damage resistance properties of Bacillus subtilis spores (2010), FEMS Microbiol. Lett., 302, 159-165.
[Harris 2009] Harris, J.L.; Jakob, B.; Taucher-Scholz, G.; Dianov, G.L.; Becherel, O.J.; Lavin, M.F. Aprataxin, poly-ADP ribose polymerase 1 (PARP-1) and apurinic endonuclease 1 (APE1) function together to protect the genome against oxidative damage (2009), Hum. Mol. Genet., 18, 4102-4117.
[Li 2010] Li, M.; Zhong, Z.; Zhu, J.; Xiang, D.; Dai, N.; Cao, X.; Qing, Y.; Yang, Z.; Xie, J.; Li, Z.; Baugh, L.; Wang, G.; Wang, D. Identification and characterization of mitochondrial targeting sequence of human apurinic/apyrimidinic endonuclease 1 (2010), J. Biol. Chem., 285, 14871-14881.
[Timofeyeva 2009] Timofeyeva, N.A.; Koval, V.V.; Knorre, D.G.; Zharkov, D.O.; Saparbaev, M.K.; Ishchenko, A.A.; Fedorova, O.S. Conformational dynamics of human AP endonuclease in base excision and nucleotide incision repair pathways (2009), J. Biomol. Struct. Dyn., 26, 637-652.
[Lee 2009] Lee, H.M.; Yuk, J.M.; Shin, D.M.; Yang, C.S.; Kim, K.K.; Choi, D.K.; Liang, Z.L.; Kim, J.M.; Jeon, B.H.; Kim, C.D.; Lee, J.H.; Jo, E.K. Apurinic/apyrimidinic endonuclease 1 is a key modulator of keratinocyte inflammatory responses (2009), J. Immunol., 183, 6839-6848.
[Bapat 2010] Bapat, A.; Glass, L.S.; Luo, M.; Fishel, M.L.; Long, E.C.; Georgiadis, M.M.; Kelley, M.R. Novel small molecule inhibitor of Ape1 endonuclease blocks proliferation and reduces viability of glioblastoma cells (2010), J. Pharmacol. Exp. Ther., 334, 988-998.
[Curtis 2009] Curtis, C.D.; Thorngren, D.L.; Ziegler, Y.S.; Sarkeshik, A.; Yates, J.R.; Nardulli, A.M. Apurinic/apyrimidinic endonuclease 1 alters estrogen receptor activity and estrogen-responsive gene expression (2009), Mol. Endocrinol., 23, 1346-1359.
[Roberts 2010] Roberts, S.A.; Strande, N.; Burkhalter, M.D.; Strom, C.; Havener, J.M.; Hasty, P.; Ramsden, D.A. Ku is a 5-dRP/AP lyase that excises nucleotide damage near broken ends (2010), Nature, 464, 1214-1217.
[Barnes 2009] Barnes, T.; Kim, W.C.; Mantha, A.K.; Kim, S.E.; Izumi, T.; Mitra, S.; Lee, C.H. Identification of apurinic/apyrimidinic endonuclease 1 (APE1) as the endoribonuclease that cleaves c-myc mRNA (2009), Nucleic Acids Res., 37, 3946-3958.
[Kiyonari 2009] Kiyonari, S.; Tahara, S.; Shirai, T.; Iwai, S.; Ishino, S.; Ishino, Y. Biochemical properties and base excision repair complex formation of apurinic/apyrimidinic endonuclease from Pyrococcus furiosus (2009), Nucleic Acids Res., 37, 6439-6453.
[Wu 2010] Wu, H.H.; Cheng, Y.W.; Chang, J.T.; Wu, T.C.; Liu, W.S.; Chen, C.Y.; Lee, H. Subcellular localization of apurinic endonuclease 1 promotes lung tumor aggressiveness via NF-kappaB activation (2010), Oncogene, 29, 4330-4340.
[Simeonov 2009] Simeonov, A.; Kulkarni, A.; Dorjsuren, D.; Jadhav, A.; Shen, M.; McNeill, D.R.; Austin, C.P.; Wilson, D.M. Identification and characterization of inhibitors of human apurinic/apyrimidinic endonuclease APE1 (2009), PLoS ONE, 4, e5740.
[Stetler 2010] Stetler, R.A.; Gao, Y.; Zukin, R.S.; Vosler, P.S.; Zhang, L.; Zhang, F.; Cao, G.; Bennett, M.V.; Chen, J. Apurinic/apyrimidinic endonuclease APE1 is required for PACAP-induced neuroprotection against global cerebral ischemia (2010), Proc. Natl. Acad. Sci. USA, 107, 3204-3209.
[Redrejo-Rodriguez 2009] Redrejo-Rodriguez, M.; Ishchenko, A.A.; Saparbaev, M.K.; Salas, M.L.; Salas, J. African swine fever virus AP endonuclease is a redox-sensitive enzyme that repairs alkylating and oxidative damage to DNA (2009), Virology, 390, 102-109.
[Jedinak 2011] Jedinak, A.; Dudhgaonkar, S.; Kelley, M.R.; Sliva, D. Apurinic/Apyrimidinic endonuclease 1 regulates inflammatory response in macrophages (2011), Anticancer Res., 31, 379-385.
[Kanazhevskaya 2010] Kanazhevskaya, L.Y.; Koval, V.V.; Zharkov, D.O.; Strauss, P.R.; Fedorova, O.S. Conformational transitions in human AP endonuclease 1 and its active site mutant during abasic site repair (2010), Biochemistry, 49, 6451-6461.
[Su 2011] Su, D.; Delaplane, S.; Luo, M.; Rempel, D.; Vu, B.; Kelley, M.; Gross, M.; Georgiadis, M. Interactions of apurinic/apyrimidinic endonuclease with a redox inhibitor: Evidence for an alternate conformation of the enzyme (2011), Biochemistry, 50, 82-92.
[Guikema 2011] Guikema, J.E.; Gerstein, R.M.; Linehan, E.K.; Cloherty, E.K.; Evan-Browning, E.; Tsuchimoto, D.; Nakabeppu, Y.; Schrader, C.E. Apurinic/apyrimidinic endonuclease 2 is necessary for normal B cell development and recovery of lymphoid progenitors after chemotherapeutic challenge (2011), J. Immunol., 186, 1943-1950.
[Chung 2001] Chung, J.H.; Suh, M.J.; Park, Y.I.; Tainer, J.A.; Han, Y.S. Repair activities of 8-oxoguanine DNA glycosylase from Archaeoglobus fulgidus, a hyperthermophilic archaeon (2001), Mutat. Res., 486, 99-111.
[Srinivasan 2012] Srinivasan, A.; Wang, L.; Cline, C.J.; Xie, Z.; Sobol, R.W.; Xie, X.Q.; Gold, B. Identification and characterization of human apurinic/apyrimidinic endonuclease-1 inhibitors (2012), Biochemistry, 51, 6246-6259.
[Charret 2012] Charret, K.S.; Requena, C.E.; Castillo-Acosta, V.M.; Ruiz-Perez, L.M.; Gonzalez-Pacanowska, D.; Vidal, A.E. Trypanosoma brucei AP endonuclease 1 has a major role in the repair of abasic sites and protection against DNA-damaging agents (2012), DNA Repair, 11, 53-64.
[Sepulveda 2014] Sepulveda, S.; Valenzuela, L.; Ponce, I.; Sierra, S.; Bahamondes, P.; Ramirez, S.; Rojas, V.; Kemmerling, U.; Galanti, N.; Cabrera, G. Expression, functionality, and localization of apurinic/apyrimidinic endonucleases in replicative and non-replicative forms of Trypanosoma cruzi (2014), J. Cell. Biochem., 115, 397-409.
[Adhikari 2012] Adhikari, S.; Manthena, P.V.; Kota, K.K.; Karmahapatra, S.K.; Roy, G.; Saxena, R.; Uren, A.; Roy, R. A comparative study of recombinant mouse and human apurinic/apyrimidinic endonuclease (2012), Mol. Cell. Biochem., 362, 195-201.
[Broxson 2014] Broxson, C.; Hayner, J.N.; Beckett, J.; Bloom, L.B.; Tornaletti, S. Human AP endonuclease inefficiently removes abasic sites within G4 structures compared to duplex DNA (2014), Nucleic Acids Res., 42, 7708-7719.
[Joldybayeva 2014] Joldybayeva, B.; Prorok, P.; Grin, I.R.; Zharkov, D.O.; Ishenko, A.A.; Tudek, B.; Bissenbaev, A.K.; Saparbaev, M. Cloning and characterization of a wheat homologue of apurinic/apyrimidinic endonuclease Ape1L (2014), PLoS ONE, 9, e92963.
[Madlener 2013] Madlener, S.; Stroebel, T.; Vose, S.; Saydam, O.; Price, B.D.; Demple, B.; Saydam, N. Essential role for mammalian apurinic/apyrimidinic (AP) endonuclease Ape1/Ref-1 in telomere maintenance (2013), Proc. Natl. Acad. Sci. USA, 110, 17844-17849.
[Yan 2017] Yan, Z.; Yuan, Z.; Ni, J.; Gu, L.; Shen, Y. Crystal structure of the crenarchaeal ExoIII AP endonuclease SisExoIII reveals a conserved disulfide bond endowing the protein with thermostability (2017), Biochem. Biophys. Res. Commun., 490, 774-779 .
[Dyrkheeva 2016] Dyrkheeva, N.S.; Lebedeva, N.A.; Lavrik, O.I. AP endonuclease 1 as a key enzyme in repair of apurinic/apyrimidinic sites (2016), Biochemistry (Moscow), 81, 951-967 .
[Ilina 2018] Ilina, E.S.; Khodyreva, S.N.; Lavrik, O.I. Unusual interaction of human apurinic/apyrimidinic endonuclease 1 (APE1) with abasic sites via the Schiff-base-dependent mechanism (2018), Biochimie, 150, 88-99 .
[Laev 2017] Laev, S.S.; Salakhutdinov, N.F.; Lavrik, O.I. Inhibitors of nuclease and redox activity of apurinic/apyrimidinic endonuclease 1/redox effector factor 1 (APE1/Ref-1) (2017), Bioorg. Med. Chem., 25, 2531-2544 .
[Jiang 2015] Jiang, X.; Shan, J.; Dai, N.; Zhong, Z.; Qing, Y.; Yang, Y.; Zhang, S.; Li, C.; Sui, J.; Ren, T.; Li, M.; Wang, D. Apurinic/apyrimidinic endonuclease 1 regulates angiogenesis in a transforming growth factor beta-dependent manner in human osteosarcoma (2015), Cancer Sci., 106, 1394-1401 .
[Guerreiro 2016] Guerreiro, P.S.; Estacio, S.G.; Antunes, F.; Fernandes, A.S.; Pinheiro, P.F.; Costa, J.G.; Castro, M.; Miranda, J.P.; Guedes, R.C.; Oliveira, N.G. Structure-based virtual screening toward the discovery of novel inhibitors of the DNA repair activity of the human apurinic/apyrimidinic endonuclease 1 (2016), Chem. Biol. Drug Des., 88, 915-925 .
[Kotera 2015] Kotera, N.; Poyer, F.; Granzhan, A.; Teulade-Fichou, M.P. Efficient inhibition of human AP endonuclease 1 (APE1) via substrate masking by abasic site-binding macrocyclic ligands (2015), Chem. Commun. (Camb.), 51, 15948-15951 .
[Kladova 2018] Kladova, O.A.; Bazlekowa-Karaban, M.; Baconnais, S.; Pietrement, O.; Ishchenko, A.A.; Matkarimov, B.T.; Iakovlev, D.A.; Vasenko, A.; Fedorova, O.S.; Le Cam, E.; Tudek, B.; Kuznetsov, N.A.; Saparbaev, M. The role of the N-terminal domain of human apurinic/apyrimidinic endonuclease 1, APE1, in DNA glycosylase stimulation (2018), DNA Repair, 64, 10-25 .
[Miroshnikova 2016] Miroshnikova, A.D.; Kuznetsova, A.A.; Vorobjev, Y.N.; Kuznetsov, N.A.; Fedorova, O.S. Effects of mono- and divalent metal ions on DNA binding and catalysis of human apurinic/apyrimidinic endonuclease 1 (2016), Mol. Biosyst., 12, 1527-1539 .
[Kuznetsov 2016] Kuznetsov, N.A.; Kupryushkin, M.S.; Abramova, T.V.; Kuznetsova, A.A.; Miroshnikova, A.D.; Stetsenko, D.A.; Pyshnyi, D.V.; Fedorova, O.S. New oligonucleotide derivatives as unreactive substrate analogues and potential inhibitors of human apurinic/apyrimidinic endonuclease APE1 (2016), Mol. Biosyst., 12, 67-75 .
[Roychoudhury 2017] Roychoudhury, S.; Nath, S.; Song, H.; Hegde, M.L.; Bellot, L.J.; Mantha, A.K.; Sengupta, S.; Ray, S.; Natarajan, A.; Bhakat, K.K. Human apurinic/apyrimidinic endonuclease (APE1) is acetylated at DNA damage sites in chromatin, and acetylation modulates its DNA repair activity (2017), Mol. Cell. Biol., 37, e00401-16 .
[Kuznetsova 2018a] Kuznetsova, A.A.; Fedorova, O.S.; Kuznetsov, N.A. Kinetic features of 30-50 exonuclease activity of human AP-endonuclease APE1 (2018), Molecules, 23, E2101 .
[Beaver 2015] Beaver, J.M.; Lai, Y.; Xu, M.; Casin, A.H.; Laverde, E.E.; Liu, Y. AP endonuclease 1 prevents trinucleotide repeat expansion via a novel mechanism during base excision repair (2015), Nucleic Acids Res., 43, 5948-5960 .
[Kuznetsova 2018b] Kuznetsova, A.A.; Matveeva, A.G.; Milov, A.D.; Vorobjev, Y.N.; Dzuba, S.A.; Fedorova, O.S.; Kuznetsov, N.A. Substrate specificity of human apurinic/apyrimidinic endonuclease APE1 in the nucleotide incision repair pathway (2018), Nucleic Acids Res., 46, 11454-11465 .
[Batebi 2018] Batebi, H.; Dragelj, J.; Imhof, P. Role of AP-endonuclease (Ape1) active site residues in stabilization of the reactant enzyme-DNA complex (2018), Proteins, 86, 439-453 .
[Khanam 2015] Khanam, T.; Shukla, A.; Rai, N.; Ramachandran, R. Critical determinants for substrate recognition and catalysis in the M. tuberculosis class II AP-endonuclease/3'-5' exonuclease III (2015), Biochim. Biophys. Acta, 1854, 505-516 .
[Mueller 2017] Mueller, T.A.; Tobar, M.A.; Perian, M.N.; Hausinger, R.P. Biochemical characterization of AP lyase and m(6)A demethylase activities of human AlkB homologue 1 (ALKBH1) (2017), Biochemistry, 56, 1899-1910 .